Pathway figure: The role and therapeutic targeting of Alpha-, Beta- and Gamma-secretase in Alzheimer's disease
Paper: The role and therapeutic targeting of α-, β- and γ-secretase in Alzheimer's disease. Ruth MacLeod, et al. Future Sci OA. 2015 Nov;1(3):FSO11. PMC5137966, F1

Caption: The sequential proteolytic degradation of amyloid precursor proteins results in the generation of Aβ peptides, ultimately leading to the progression of Alzheimer's disease. Black arrows represent nonamyloidogenic processing of amyloid precursor protein and red arrows represent the amyloidogenic pathway.
